Toll-like receptor 7 (TLR7, UniProt Q9NYK1)

Organism: Homo sapiens

Function
Key component of innate and adaptive immunity. TLRs (Toll-like receptors) control host immune response against pathogens through recognition of molecular patterns specific to microorganisms. TLR7 is a nucleotide-sensing TLR which is activated by single-stranded RNA. Acts via MYD88 and TRAF6, leading to NF-kappa-B activation, cytokine secretion and the inflammatory response (By similarity).

Regulation
Imiquimod activates (+) Toll-like receptor 7
Toll-like receptor 7 activates (+) MYD88,IRAK (myddosome)